Organism: Bacillus anthracis (strain A0248)

Member: N-acetylmuramic acid 6-phosphate etherase, gene murQ (BAA_0931), UniProt C3P1J8, EC 4.2.1.126
  N-acetyl-D-muramate 6-phosphate + H2O = N-acetyl-D-glucosamine 6-phosphate + (R)-lactate [RHEA:26410]
  Evidence for the pathway: by sequence model

Pathway: N-acetylmuramate degradation (amino-sugar metabolism) in Bacillus anthracis (strain A0248).
